EC 1.8.4.10: adenylyl-sulfate reductase (thioredoxin)

Other names: thioredoxin-dependent 5'-adenylylsulfate reductase
Class: Oxidoreductases (EC 1.-.-.-) > Acting on a sulfur group of donors (EC 1.8.-.-) > With a disulfide as acceptor (EC 1.8.4.-)
Reaction catalysed:
- [thioredoxin]-disulfide + sulfite + AMP + 2 H(+) = adenosine 5'-phosphosulfate + [thioredoxin]-dithiol
Rhea reactions: [thioredoxin]-disulfide + sulfite + AMP + 2 H(+) = adenosine 5'-phosphosulfate + [thioredoxin]-dithiol (RHEA:21976)
Comments:
- Uses adenylyl sulfate, not phosphoadenylyl sulfate, distinguishing this enzyme from EC 1.8.4.8.
- Uses thioredoxin as electron donor, not glutathione or other donors, distinguishing it from EC 1.8.4.9 and EC 1.8.99.2.
Cofactors recorded on its proteins: [4Fe-4S] cluster (59)
Pathways recorded on its proteins:
- Sulfur metabolism; hydrogen sulfide biosynthesis; sulfite from sulfate (59)

Swiss-Prot proteins (59 in 58 organisms):
- Agrobacterium fabrum (strain C58 / ATCC 33970) (Agrobacterium tumefaciens (strain C58)): cysH (Q8UH67)
- Allochromatium vinosum (strain ATCC 17899 / DSM 180 / NBRC 103801 / NCIMB 10441 / D) (Chromatium vinosum): cysH (D3RNJ4)
- Anoxybacillus flavithermus (strain DSM 21510 / WK1): cysH (B7GG21)
- Bacillus anthracis: cysH (Q81T49)
- Bacillus anthracis (strain A0248): cysH (C3P516)
- Bacillus anthracis (strain CDC 684 / NRRL 3495): cysH (C3L9N6)
- Bacillus cereus (strain 03BB102): cysH (C1EMR8)
- Bacillus cereus (strain AH187): cysH (B7HKE5)
- Bacillus cereus (strain AH820): cysH (B7JG06)
- Bacillus cereus (strain ATCC 10987 / NRS 248): cysH (Q73B76)
- Bacillus cereus (strain ATCC 14579 / DSM 31 / CCUG 7414 / JCM 2152 / NBRC 15305 / NCIMB 9373 / NCTC 2599 / NRRL B-3711): cysH (Q81FZ1)
- Bacillus cereus (strain B4264): cysH (B7HHH6)
- Bacillus cereus (strain G9842): cysH (B7INB4)
- Bacillus cereus (strain Q1): cysH (B9IV11)
- Bacillus cereus (strain ZK / E33L): cysH (Q63DV9)
- Bacillus cytotoxicus (strain DSM 22905 / CIP 110041 / 391-98 / NVH 391-98): cysH (A7GMW0)
- Bacillus mycoides (strain KBAB4) (Bacillus weihenstephanensis): cysH (A9VLI9)
- Bacillus pumilus (strain SAFR-032): cysH (A8FD22)
- Bacillus subtilis (strain 168): cysH (P94498), cysH1 (O06737)
- Bacillus thuringiensis (strain Al Hakam): cysH (A0RBN2)
- Bacillus thuringiensis subsp. konkukian (strain 97-27): cysH (Q6HLD4)
- Bacillus velezensis (strain DSM 23117 / BGSC 10A6 / LMG 26770 / FZB42) (Bacillus amyloliquefaciens subsp. plantarum): cysH (A7Z4H7)
- Burkholderia cepacia (Pseudomonas cepacia): cysH (Q9RFS6)
- Chelativorans sp. (strain BNC1): cysH (Q11B66)
- Deinococcus radiodurans (strain ATCC 13939 / DSM 20539 / JCM 16871 / CCUG 27074 / LMG 4051 / NBRC 15346 / NCIMB 9279 / VKM B-1422 / R1): cysH (P56860)
- Geobacillus kaustophilus (strain HTA426): cysH (Q5L2X9)
- Geobacillus sp. (strain WCH70): cysH (C5D5A7)
- Geobacillus thermodenitrificans (strain NG80-2): cysH (A4IKB7)
- Halalkalibacterium halodurans (strain ATCC BAA-125 / DSM 18197 / FERM 7344 / JCM 9153 / C-125) (Bacillus halodurans): cysH (Q9KCT3)
- Lysinibacillus sphaericus (strain C3-41): cysH (B1HXC6)
- Mesorhizobium japonicum (strain LMG 29417 / CECT 9101 / MAFF 303099) (Mesorhizobium loti (strain MAFF 303099)): cysH (Q98GP9)
- Mycobacterium bovis (strain ATCC BAA-935 / AF2122/97): cysH (P65669)
- Mycobacterium bovis (strain BCG / Pasteur 1173P2): cysH (A1KL82)
- Mycobacterium bovis (strain BCG / Tokyo 172 / ATCC 35737 / TMC 1019): cysH (C1AQV5)
- Mycobacterium tuberculosis (strain ATCC 25177 / H37Ra): cysH (A5U586)
- Mycobacterium tuberculosis (strain ATCC 25618 / H37Rv): cysH (P9WIK3)
- Mycobacterium tuberculosis (strain CDC 1551 / Oshkosh): cysH (P9WIK2)
- Mycobacteroides abscessus (strain ATCC 19977 / DSM 44196 / CCUG 20993 / CIP 104536 / JCM 13569 / NCTC 13031 / TMC 1543 / L948) (Mycobacterium abscessus): cysH (B1MN34)
- Mycolicibacterium smegmatis (strain ATCC 700084 / mc(2)155) (Mycobacterium smegmatis): cysH (A0R0W2)
- Neisseria meningitidis serogroup A / serotype 4A (strain DSM 15465 / Z2491): cysH (Q9JUD5)
- Neisseria meningitidis serogroup B (strain ATCC BAA-335 / MC58): cysH1 (Q9JRT1)
- Oceanobacillus iheyensis (strain DSM 14371 / CIP 107618 / JCM 11309 / KCTC 3954 / HTE831): cysH (Q8EQP2)
- Pseudomonas aeruginosa (strain ATCC 15692 / DSM 22644 / CIP 104116 / JCM 14847 / LMG 12228 / 1C / PRS 101 / PAO1): cysH (O05927)
- Pseudomonas aeruginosa (strain LESB58): cysH (B7VBC3)
- Pseudomonas aeruginosa (strain UCBPP-PA14): cysH (Q02KP7)
- Rhizobium meliloti (strain 1021) (Ensifer meliloti) (Sinorhizobium meliloti): cysH (P56891)
- Rhizobium tropici: cysH (O33579)
- Rhodococcus erythropolis (strain PR4 / NBRC 100887): cysH (C1A1H0)
- Rhodococcus opacus (strain B4): cysH (C1AUL1)
- Salinibacter ruber (strain DSM 13855 / M31): cysH (Q2S5G4)
- Shouchella clausii (strain KSM-K16) (Alkalihalobacillus clausii): cysH (Q5WKF5)
- Sinorhizobium fredii (strain NBRC 101917 / NGR234): cysH (C3MIE1)
- Sinorhizobium fredii (strain USDA 257): cysH (I3X057)
- Staphylococcus epidermidis (strain ATCC 12228 / FDA PCI 1200): cysH (Q8CMX3)
- Staphylococcus epidermidis (strain ATCC 35984 / DSM 28319 / BCRC 17069 / CCUG 31568 / BM 3577 / RP62A): cysH (Q5HKZ5)
- Staphylococcus haemolyticus (strain JCSC1435): cysH (Q4L9F3)
- Staphylococcus saprophyticus subsp. saprophyticus (strain ATCC 15305 / DSM 20229 / NCIMB 8711 / NCTC 7292 / S-41): cysH (Q49UL7)
- Streptomyces coelicolor (strain ATCC BAA-471 / A3(2) / M145): cysH (Q9ADG3)
